Reaction class: C1a-C1a:O1a+*-*+S2a:*-*
KEGG reaction class RC02440 (atom-type changes at the reaction centre, the different atoms and the matched atoms)

## Substrate-product pairs
- Methanol / 2-(Methylthio)ethanesulfonate

## Reactions
- Methanol + Coenzyme M <=> 2-(Methylthio)ethanesulfonate + H2O (R09098)

## Pathways
- Methane metabolism (rn00680)
- Metabolic pathways (rn01100)
- Microbial metabolism in diverse environments (rn01120)
- Carbon metabolism (rn01200)

## Orthologs
- methanol---5-hydroxybenzimidazolylcobamide Co-methyltransferase [EC:2.1.1.90] (K04480)
- [methyl-Co(III) methanol/glycine betaine-specific corrinoid protein]:coenzyme M methyltransferase [EC:2.1.1.246 2.1.1.377] (K14080)
- methanol corrinoid protein (K14081)
